MNXR159495: Metabolism (Formation/Degradation) of LysLysLys

Reaction: 3 L-lysine = Lysyl-Lysyl-Lysine + 2 H2O
Mass and charge balanced.
Compounds:
- L-lysine (MNXM1364268; chebi:32551), C6H15N2O2, charge 1, SMILES [NH3+]CCCC[C@H]([NH3+])C(=O)[O-]
- Lysyl-Lysyl-Lysine (MNXM744785; biggM:lyslyslys), C18H41N6O4, charge 3, SMILES N[C@H](CCCC[NH3+])C(=O)N[C@@H](CCCC[NH3+])C(=O)N[C@H](CCCC[NH3+])C(=O)O
- H2O (WATER; mnx:WATER), H2O, charge 0, SMILES [H]O[H]

The same reaction in each source database:
- BiGG LYSLYSLYSr (Metabolism (Formation/Degradation) of LysLysLys): 3 L-Lysine = 2 H2O H2O + Lysyl-Lysyl-Lysine
